Organism: Homo sapiens
Source: Vesiclepedia, tissue

Members (1151):
- 2, A2M, AARS1, ABCB6, ABCC1, ABCC3, ABCE1, ABI1, ABI2, ABI3BP, ACAT2, ACLY, ACOT7, ACP1, ACP2, ACSL3, ACSL4, ACTA1, ACTB, ACTBL2, ACTG1, ACTN1, ACTN3, ACTN4, ACTR1A, ACTR2, ACTR3, ADAM10, ADAM9, ADD1, ADGRE5, ADGRL3, ADSL, AFDN, AFP, AGRN, AHCY, AHCYL1, AHNAK, AHNAK2, AHSA1, AHSG, AIDA, AKAP12, AKR1A1, AKR1B1, AKR7A2, AKT1, AKT2, ALB
- ALCAM, ALDH16A1, ALDH1A3, ALDH7A1, ALDH9A1, ALDOA, ALDOC, ANLN, ANXA1, ANXA11, ANXA2, ANXA3, ANXA4, ANXA5, ANXA6, ANXA7, AP1B1, AP2A1, AP2A2, AP2B1, AP2M1, APEH, APOB, APOE, APOH, APRT, ARF1, ARF4, ARF5, ARF6, ARHGAP1, ARHGDIA, ARHGEF2, ARL3, ARL4C, ARL6IP1, ARPC1A, ARPC1B, ARPC2, ARPC3, ARPC4, ARRDC1, ASNS, ATIC, ATP11C, ATP1A1, ATP1A2, ATP1A3, ATP1B1, ATP1B3
- ATP2A2, ATP2B1, ATP2B4, ATP5F1A, ATP5F1B, ATP6V0A1, ATP6V0D1, ATP6V1A, ATP6V1B2, ATP6V1H, AURKB, AXL, B2M, BAG2, BAIAP2, BASP1, BCAM, BCAP31, BCAT1, BLVRB, BROX, BSG, BST2, BTN2A1, BZW1, BZW2, C3, C4A, C4B, C9, CA9, CAB39, CACNA2D1, CACYBP, CAD, CADM1, CALD1, CALR, CAND1, CANX, CAP1, CAP2, CAPN2, CAPN5, CAPNS1, CAPZA1, CAPZA2, CAPZB, CARS1, CASK
- CAST, CAV1, CBR1, CBR3, CCM2, CCN1, CCN2, CCT2, CCT3, CCT4, CCT5, CCT6A, CCT7, CCT8, CD109, CD151, CD274, CD276, CD44, CD46, CD47, CD58, CD59, CD63, CD70, CD81, CD82, CD9, CD99L2, CDC37, CDC42, CDCA8, CDH13, CDH2, CDK1, CDK5, CELSR2, CEMIP2, CEP55, CFL1, CFL2, CHMP1A, CHMP2A, CHMP2B, CHMP4B, CHMP6, CIT, CKAP4, CKAP5, CKB
- CLDND1, CLEC3B, CLIC1, CLIC4, CLTA, CLTC, CLU, CMPK1, CNN2, CNN3, CNP, CNRIP1, COL11A1, COL12A1, COL14A1, COL18A1, COL1A2, COL5A1, COL6A1, COPA, COPS4, COPS8, CORO1A, CORO1B, CORO1C, COTL1, CPD, CPNE1, CPNE2, CPNE3, CRIP2, CRK, CS, CSDE1, CSE1L, CSNK1G1, CSNK1G3, CSRP1, CSRP2, CTDSP1, CTNNA1, CTNNA2, CTNNB1, CTNND1, CTPS1, CTSD, CTSZ, CTTN, CXADR, CYB5R3
- CYFIP1, CYFIP2, CYRIB, DAG1, DARS1, DBN1, DBNL, DCBLD2, DCD, DCTN1, DDAH1, DDAH2, DDOST, DDX19B, DDX3X, DES, DIAPH1, DIP2B, DLD, DLG1, DMD, DNAJA1, DNAJA2, DNAJB1, DNAJB2, DNAJC13, DNAJC5, DPP3, DPYSL2, DPYSL3, DSG1, DSP, DST, DSTN, DTNA, DUT, DYNC1H1, DYNC1I2, ECE1, EEF1A1, EEF1A2, EEF1B2, EEF1D, EEF1G, EEF2, EFHD2, EFR3A, EGFR, EHD1, EHD2
- EHD3, EHD4, EIF2S1, EIF2S3, EIF3A, EIF3B, EIF3C, EIF3E, EIF3F, EIF3I, EIF3L, EIF4A1, EIF4A2, EIF4B, EIF4G1, EIF5A, EIF6, ENAH, ENDOD1, ENO1, ENO2, ENPP1, EPB41, EPB41L2, EPB41L3, EPB41L5, EPHA2, EPHA3, EPHA4, EPHA5, EPHB2, EPHB3, EPHB4, EPHX1, EPRS1, EPS15L1, EPS8, ERBB2, ERLIN1, ERP29, ESD, ESYT1, ETF1, EVA1A, EXOC1, EXOC3, EXOC4, EZR, F10, F11R
- F2, F3, F5, FABP7, FAM171A2, FAM234A, FARP1, FAS, FASN, FAT1, FBLN1, FDPS, FERMT1, FERMT2, FERMT3, FHL1, FKBP1A, FKBP4, FLG2, FLNA, FLNB, FLOT1, FLOT2, FLVCR1, FMNL1, FMNL2, FMNL3, FN1, FSCN1, FYN, G6PD, GANAB, GAP43, GAPDH, GART, GBA1, GBE1, GC, GCLM, GDI1, GDI2, GFPT1, GGCT, GGH, GIPC1, GJA1, GJC1, GLG1, GLIPR2, GLO1
- GLRX3, GNA11, GNA12, GNA13, GNAI1, GNAI2, GNAI3, GNAQ, GNAS, GNB1, GNB2, GNB4, GNG12, GNG5, GNS, GOLGA7, GOLIM4, GOT1, GPC1, GPC4, GPC6, GPI, GPM6A, GPM6B, GPRC5B, GPS1, GRHPR, GSN, GSPT1, GSTM3, GSTO1, GSTP1, H1-4, H2AC18, H2AC6, H2AX, H2AZ2, H2BC3, H2BC5, H2BC7, H3-4, H4C4, HARS1, HBA2, HBB, HEXB, HGFAC, HLA-F, HNRNPA1, HNRNPA2B1
- HNRNPF, HNRNPH1, HNRNPK, HNRNPR, HPCAL1, HPRT1, HRAS, HRNR, HSD17B12, HSP90AA1, HSP90AB1, HSP90B1, HSPA1A, HSPA1B, HSPA4, HSPA8, HSPA9, HSPB1, HSPD1, HSPE1, HSPG2, HSPH1, HTRA1, HYCC1, HYOU1, IDH1, IGF1R, IGF2R, IGFBP2, IGFBP7, IGSF3, IGSF8, IL1RAP, ILK, IMPDH2, INCENP, INSR, IPO5, IPO7, IPO9, IQGAP1, IQGAP3, IST1, ITGA2, ITGA2B, ITGA3, ITGA4, ITGA5, ITGA6, ITGA7
- ITGAV, ITGB1, ITGB3, ITGB4, ITGB5, ITGB8, ITIH2, ITIH3, ITIH4, JAK1, JAM3, JUP, KCNMA1, KIAA0319L, KIF14, KIF20A, KIF20B, KIF23, KIF4A, KIF5B, KIF5C, KIRREL1, KPNA1, KPNA2, KPNA4, KPNB1, KRAS, KRIT1, KRT1, KRT10, KRT14, KRT16, KRT17, KRT18, KRT2, KRT6A, KRT7, KRT77, KRT8, KRT81, KRT9, LAMA1, LAMA4, LAMA5, LAMB1, LAMB2, LAMC1, LAMP1, LAMP2, LANCL1
- LAP3, LARS1, LASP1, LDHB, LGALS1, LGALS3, LGALS3BP, LHFPL2, LIMS1, LIN7C, LLGL1, LMAN2, LMNA, LMNB1, LOXL2, LRIG1, LRRC1, LRRC57, LRRC8A, LSAMP, LTF, LYN, M6PR, MACF1, MAP1B, MAP2K1, MAP2K2, MAP4K4, MAPK1, MAPRE1, MARCKS, MARCKSL1, MARK2, MARS1, MAT2A, MATN2, MCAM, MDH1, MDH2, MEAK7, MEGF10, MELTF, MET, MFGE8, MICAL3, MINK1, MLEC, MMP14, MOB1A, MOXD1
- MPHOSPH6, MPZL1, MSN, MTAP, MTHFD1, MTPN, MVP, MYADM, MYH10, MYH14, MYH9, MYL12A, MYL6, MYO1B, MYO1C, MYOF, NAP1L1, NAP1L4, NAPA, NAPG, NCAM1, NCEH1, NCKAP1, NCL, NCS1, NCSTN, NDRG1, NEDD4, NEDD4L, NEFL, NES, NF2, NHERF1, NHERF2, NIBAN1, NIBAN2, NID1, NLGN4X, NME1, NME2, NNMT, NOTCH1, NOTCH2, NPEPPS, NPTN, NQO1, NRAS, NRG1, NRP2, NSF
- NT5E, NTM, NUCB1, NUDC, OCLN, OLA1, OSTF1, OTUB1, OXSR1, P3H1, P4HB, PA2G4, PABPC1, PACSIN2, PACSIN3, PADI2, PAFAH1B1, PAFAH1B2, PAFAH1B3, PAICS, PAK2, PAK4, PALLD, PALS2, PARK7, PARVA, PCBP1, PCBP2, PCDH10, PCDHGB5, PCDHGC3, PCMT1, PCNA, PDCD10, PDCD6, PDCD6IP, PDE1C, PDE8A, PDIA3, PDIA4, PDIA6, PEBP1, PEF1, PEPD, PFAS, PFKL, PFKM, PFKP, PFN1, PFN2
- PGAM1, PGD, PGK1, PGLS, PGM1, PGM2L1, PGM3, PGRMC1, PHB1, PHGDH, PHLDA1, PHLDA2, PHLDB1, PI4KA, PICALM, PIP4K2A, PIP5K1A, PITPNB, PKLR, PKM, PKN2, PKP2, PLAA, PLAT, PLAU, PLCB1, PLCB3, PLCD3, PLEC, PLEKHO2, PLG, PLIN3, PLOD1, PLOD2, PLP2, PLPP2, PLS1, PLS3, PLSCR3, PLXNA1, PLXNA2, PLXNA3, PLXNB1, PLXNB2, PLXND1, PODXL, POSTN, POTEE, POTEJ, PPA1
- PPAT, PPIA, PPIB, PPP1CA, PPP1CB, PPP1CC, PPP2CA, PPP2R1A, PPP2R5D, PPP3CA, PRDX1, PRDX2, PRDX4, PRDX6, PREP, PRKAA1, PRKACA, PRKAR1A, PRKAR2A, PRKCA, PRKCSH, PRMT1, PRPS1, PRPS2, PRPSAP2, PRSS23, PSAT1, PSD3, PSEN1, PSMA1, PSMA4, PSMA5, PSMA6, PSMA7, PSMB1, PSMB2, PSMB5, PSMB6, PSMB7, PSMC1, PSMC2, PSMC3, PSMC5, PSMD11, PSMD12, PSMD13, PSMD2, PSMD3, PSMD6, PSMD7
- PSMD8, PSMD9, PSME1, PSME2, PSPH, PTGFRN, PTK7, PTP4A2, PTPA, PTPN11, PTPRA, PTPRB, PTPRE, PTPRG, PTPRJ, PVR, PXDN, PYGB, PYGL, QARS1, RAB10, RAB11A, RAB11B, RAB12, RAB13, RAB14, RAB18, RAB1A, RAB1B, RAB21, RAB22A, RAB23, RAB27A, RAB27B, RAB2A, RAB31, RAB32, RAB34, RAB35, RAB4A, RAB5A, RAB5B, RAB5C, RAB6B, RAB7A, RAB8A, RAB8B, RAC1, RACGAP1, RACK1
- RAD23B, RALA, RALB, RAN, RANBP1, RAP1A, RAP1B, RAP2B, RAP2C, RARS1, RCN1, RDH11, RDX, RELL1, RFTN1, RGS20, RHEB, RHOA, RHOB, RHOC, RHOG, RNH1, RNPEP, ROBO1, ROCK1, RP2, RPL10A, RPL11, RPL12, RPL13A, RPL14, RPL15, RPL18, RPL28, RPL4, RPL5, RPL6, RPL7, RPL7A, RPLP0, RPLP2, RPN1, RPN2, RPS11, RPS13, RPS14, RPS16, RPS18, RPS19, RPS2
- RPS23, RPS25, RPS3, RPS3A, RPS4X, RPS5, RPS8, RPS9, RPSA, RRAS, RRAS2, RRM1, RSPRY1, RSU1, RTN3, RTN4, RUVBL1, RUVBL2, S100A10, S100A11, S100A16, S100A6, S100A8, SARS1, SBDS, SCAMP1, SCAMP2, SCAMP3, SCARB2, SCG2, SCRIB, SCRN1, SDC1, SDCBP, SDK1, SEC22B, SEPTIN11, SEPTIN2, SEPTIN7, SEPTIN8, SEPTIN9, SERINC1, SERINC5, SERPINB6, SERPINC1, SERPINE1, SERPINE2, SERPINF1, SERPINH1, SFN
- SFRP1, SH3BGRL, SH3BP4, SH3GL1, SH3GLB1, SHTN1, SLC12A2, SLC12A7, SLC16A1, SLC16A3, SLC19A1, SLC1A3, SLC1A4, SLC1A5, SLC22A23, SLC25A3, SLC25A5, SLC25A6, SLC29A1, SLC2A1, SLC2A14, SLC38A1, SLC38A2, SLC38A3, SLC39A10, SLC39A14, SLC39A6, SLC3A2, SLC44A1, SLC44A2, SLC4A2, SLC4A7, SLC52A2, SLC5A6, SLC6A6, SLC6A8, SLC6A9, SLC7A1, SLC7A11, SLC7A5, SLC7A6, SLK, SMAD1, SMS, SNAP23, SND1, SNTB2, SNX18, SORT1, SPNS1
- SPOCK1, SPPL2A, SPTAN1, SPTBN1, SQSTM1, SRC, SRGAP2, SRI, SRM, SRPX, ST13, STAT3, STEAP3, STIP1, STK10, STK24, STK26, STMN1, STOM, STRA6, STRAP, STUB1, STX3, STX4, STX7, STXBP1, STXBP3, SURF4, SV2A, SVIP, SWAP70, SYNCRIP, TAGLN2, TALDO1, TAOK1, TARS1, TBC1D10B, TBCA, TBCB, TCIRG1, TCP1, TENM2, TENM3, TFG, TFRC, TGFBI, TGOLN2, THBS1, THBS3, THY1
- TKT, TLN1, TMED10, TMED7, TMED9, TMEM106B, TMEM30A, TMSB4X, TMX1, TNC, TNFAIP2, TNFRSF10B, TNIK, TNKS1BP1, TNPO1, TNS3, TOLLIP, TPBG, TPI1, TPM2, TPM3, TPM4, TPT1, TSG101, TSPAN14, TSPAN9, TTYH3, TUBA1A, TUBA1C, TUBA4A, TUBB, TUBB1, TUBB2A, TUBB2B, TUBB3, TUBB4A, TUBB4B, TUBB6, TUFM, TWF1, TWF2, TXN, TXNDC17, TXNDC5, TXNIP, TXNRD1, TYK2, TYMS, UAP1, UBA1
- UBB, UBE2D2, UBE2L3, UBE2M, UBE2N, UBE2V1, UBTD1, UCHL1, UGP2, USP14, USP5, USP9X, UTRN, VAMP3, VAPA, VARS1, VASP, VAT1, VCAN, VCL, VCP, VDAC1, VDAC2, VIM, VLDLR, VPS26A, VPS35, VPS37B, VPS4A, VPS4B, VSNL1, VTA1, VTN, WARS1, WASF2, WDR1, XPO1, XRCC5, YARS1, YBX1, YES1, YKT6, YWHAB, YWHAE, YWHAG, YWHAH, YWHAQ, YWHAZ, ZC3HAV1, ZDHHC5
- ZYX

Category: Astrocytoma cells